Caption: The different steps in generating the small fungi dN/dS dataset and the mammalian signaling pathway dataset.
Paper: Discovering local patterns of co - evolution: computational aspects and biological examples. Tamir Tuller, et al. BMC Bioinformatics. 2010;11:43-43. PMC3224649, F7
Pathway figure: The different steps in generating the small fungi dN/dS dataset and the mammalian signaling pathway dataset
